MNXR205253: reaction in the MetaNetX namespace

Reaction: 3-oxo-10(S)-hydroxy-octadeca-6E,8E,12Z-trienoate (MNXM728925) [side 1] = 3-oxo-10(S)-hydroxy-octadeca-6E,8E,12Z-trienoate (MNXM728925) [side 2]
Mass and charge balanced. Transport between compartments.
Compounds:
- 3-oxo-10(S)-hydroxy-octadeca-6E,8E,12Z-trienoate (MNXM728925; biggM:CE5319), C18H27O4, charge -1, SMILES CCCCC/C=C\C[C@H](O)/C=C/C=C/CCC(=O)CC(=O)[O-]

The same reaction in each source database:
- VMH HMR_1172: 3-oxo-10(R)-hydroxy-octadeca-6E,8E,12Z-trienoate [cytosol] => 3-oxo-10(R)-hydroxy-octadeca-6E,8E,12Z-trienoate [peroxisome]
- VMH HMR_1173: 3-oxo-10(R)-hydroxy-octadeca-6E,8E,12Z-trienoate [cytosol] => 3-oxo-10(R)-hydroxy-octadeca-6E,8E,12Z-trienoate [mitochondrion]
- VMH HMR_1214: 3-oxo-10(S)-hydroxy-octadeca-6E,8E,12Z-trienoate [cytosol] => 3-oxo-10(S)-hydroxy-octadeca-6E,8E,12Z-trienoate [peroxisome]
- VMH HMR_1215: 3-oxo-10(S)-hydroxy-octadeca-6E,8E,12Z-trienoate [cytosol] => 3-oxo-10(S)-hydroxy-octadeca-6E,8E,12Z-trienoate [mitochondrion]
